Candidate Homo sapiens genes, from OCR of the figure and alias matching: BMP2, WNT5A, GSK3B, CTNNB1

Caption: Graphical summary of the investigated signaling pathways during osteogenic differentiation of DFCs. The osteogenic differentiation in DFCs can be induced by dexamethasone or BMP2. Induction by dexamethasone leads to downregulation of classical PKCs, while induction by BMP2 inhibits both classical PKCs and Akt. Activity of classical PKCs is sustained by PTHrP and can be inhibited by Wnt5a. In osteogenic differentiating cells, classical PKCs inhibit the activity of Akt, while Akt was shown to inhibit the NF-κB pathway and sustain the activity of β-catenin by phosphorylation and thereby inhibition of GSK3β. Classical PKCs stimulate the NF-κB pathway. Eventually, the transcription factors NF-κB and β-catenin modulate the osteogenic differentiation of DFCs. Furthermore, the BMP2/Smad signaling pathway, which is pivotal for BMP2-induced osteogenic induction, is disturbed by Akt
Paper: Classical isoforms of protein kinase C (PKC) and Akt regulate the osteogenic differentiation of human dental follicle cells via both β-catenin and NF-κB. Oliver Pieles, et al. Stem Cell Res Ther. 2021;12:242. PMC8048169, Fig. 7
Pathway figure: Graphical summary of the investigated signaling pathways during osteogenic differentiation of DFCs
